(13S,14R)-13-O-Acetyl-1,8-dihydroxy-cis-N-methylcanadine
KEGG compound C21589

[Properties]
  Formula: C23H26NO8
  Exact mass: 444.1658
  Mol weight: 444.45

[Reactions]
  (13S,14R)-13-O-Acetyl-1-hydroxy-cis-N-methylcanadine + [Reduced NADPH---hemoprotein reductase] + Oxygen <=> (13S,14R)-13-O-Acetyl-1,8-dihydroxy-cis-N-methylcanadine + [Oxidized NADPH---hemoprotein reductase] + H2O (R11690, EC 1.14.14.167)
  (13S,14R)-13-O-Acetyl-1,8-dihydroxy-cis-N-methylcanadine <=> 4'-O-Desmethyl-3-O-acetylpapaveroxine + H+ (R11691)

[Pathways]
  Isoquinoline alkaloid biosynthesis (map00950)
  Metabolic pathways (map01100)
  Biosynthesis of secondary metabolites (map01110)

[Modules]
  Noscapine biosynthesis, (S)-reticuline => noscapine (M00946)

[Cross-references]
  PubChem: 340125649
